Caption: Proposed biosynthetic pathway for holomycin 1 produced in Y. ruckeri.
Paper: The Fish Pathogen Yersinia ruckeri Produces Holomycin and Uses an RNA Methyltransferase for Self-resistance. Zhiwei Qin, et al. J Biol Chem. 2013 May 24;288(21):14688-14697. PMC3663494, F1
Pathway figure: Proposed biosynthetic pathway for holomycin 1 produced in Y
